Pyrimidine synthesis and salvage pathways in Toxoplasma gondii
Nonreplicating, Cyst-Defective Type II Toxoplasma gondii Vaccine Strains Stimulate Protective Immunity against Acute and Chronic Infection. Barbara A. Fox, et al. Infect Immun. 2015 May;83(5):2148-2155. PMC4399033, F1

Pyrimidine synthesis and salvage pathways in Toxoplasma gondii. The six-step de novo pyrimidine synthesis pathway (red) and the pyrimidine salvage enzyme pathway (blue) show both pathways produce uridine-5′-monophosphate (UMP) (boxed). Intermediate metabolites are shown (phosphoribosyl-1-pyrophosphate [PRPP]). (Top) The biosynthetic enzymes mediating each step of the de novo pathway are carbamoyl phosphate synthetase II (CPSII), aspartate carbamoyltransferase (ACT), dihydroorotase (DHO), dihydroorotate dehydrogenase (DHODH), orotate phosphoribosyltransferase (OPRT), and orotidine-5′-monophosphate (OMP) decarboxylase (OMPDC). (Bottom) The pyrimidine salvage enzymes mediating each step of the salvage pathway are cytidine deaminase (CTD), uridine phosphorylase (UP), and uracil phosphoribosyltransferase (UPRT).

Possible Homo sapiens genes, matched automatically to the figure's text: DHODH, OMP, UPRT, CTD
